Improving the efficiency of homologous recombination by chemical and biological approaches in Yarrowia lipolytica
Improving the efficiency of homologous recombination by chemical and biological approaches in Yarrowia lipolytica. In-Seung Jang, et al. PLoS One. 2018;13(3):e0194954. PMC5864075, F2

(A) A schematic representation of the β-carotene biosynthetic pathway in Y. lipolytica. Integrated genes include geranyl diphosphate synthase (crtE), phytoene synthase (crtYB) and carotene desaturase (crtI). (B) Scheme for the construction of the β-carotene producing strain and the efficiency of targeted gene integration. The crtI, crtYB and crtE genes, driven by their individual 4UAS1B promoters, were integrated into the pox1, pox2 and pox3 sites in the ku70-disrupted Y. lipolytica strain, respectively. Cells treated with HU were transformed with the gene replacement cassette with 50 bp of homology arm to the target gene. The gene targeting rate (%) is shown, and the numbers in parentheses represent the correct integrants/total transformants screened. The experiments were performed in duplicate. HMG-CoA, 3-hydroxy-3-methylgluratyl-coenzyme A; MVA, mevalonic acid; DMPAA, dimethylallyl pyrophosphate; IPP, isopentyl pyrophosphate; PP, pyrophosphate.

Text mining of the figure suggests these Homo sapiens genes: CRX
